a) Schematic illustration of the HCJSP prodrug nanoparticle prepared via the host–guest interaction between HA‐CD and AD‐SS‐JQ1 and AD‐SS‐PPa
Regulating Glucose Metabolism with Prodrug Nanoparticles for Promoting Photoimmunotherapy of Pancreatic Cancer. Fang Sun, et al. Adv Sci (Weinh). 2021 Feb;8(4):2002746. PMC7887571, S1

a) Schematic illustration of the HCJSP prodrug nanoparticle prepared via the host–guest interaction between HA‐CD and AD‐SS‐JQ1 and AD‐SS‐PPa. b) Proposed mechanisms of HCJSP‐based combinatory immunotherapy of pancreatic tumor by eliciting immunogenicity and overcoming adaptive immune resistance. HCJSP‐mediated PDT initiates ICD of the tumor cells, promotes DC maturation, and activates the CTLs for tumor regression. Meanwhile, BRD4i JQ1 can relieve PDT‐promoted glycolysis and immunosuppresive tumor microenvironment by impeding the transcription of c‐Myc and the downstream genes of the c‐Myc pathway, including HK‐2 and LDHA. Meanwhile, JQ1 can specifically downregulate IFN‐γ‐inducible PD‐L1 expression on the surface of the tumor cells for combating PDT‐inducible adaptive immune evasion.

Candidate Homo sapiens genes, from OCR of the figure and alias matching: HK2, LDHA, BRD4
Candidate Mus musculus genes, from OCR of the figure and alias matching: Hk2, Ldha, Brd4, ac, Myc
